SCAMP5: innate immunity interactions
Curated in InnateDB. Organism: Homo sapiens.

SCAMP5 interacts with Syt1 (physical association). pull down, macrophage, ascites, PMID 19234194; coimmunoprecipitation, macrophage, ascites, PMID 19234194; anti bait coimmunoprecipitation, PMID 19234194
SCAMP5 interacts with Syt2 (physical association). pull down, macrophage, ascites, PMID 19234194; coimmunoprecipitation, macrophage, ascites, PMID 19234194; anti bait coimmunoprecipitation, PMID 19234194